Compound: Eriocarpin
KEGG compound C08865

## Properties
- Formula: C29H38O11
- Exact mass: 562.2414
- Mol weight: 562.60

## Classification
- Phytochemical compounds > Terpenoids > Steroids > Cardanolide
- Glycosides > O-glycosides > Cardiac glycosides

## Cross-references
- CAS: 66419-09-8
- PubChem: 11058
- KNApSAcK: C00003621
- NIKKAJI: J86.115D
